Organism: Ruminiclostridium cellulolyticum (strain ATCC 35319 / DSM 5812 / JCM 6584 / H10) (Clostridium cellulolyticum)

Sub-pathway: AMP from ADP
Step 1 of 1: Adenylate kinase, gene adk (Ccel_0779), UniProt B8I800, EC 2.7.4.3
  AMP + ATP = 2 ADP [RHEA:12973]
  Location: Cytoplasm
  Evidence for the pathway: by sequence model

Sub-pathway: AMP from adenine
Step 1 of 1: Adenine phosphoribosyltransferase, gene apt (Ccel_1952), UniProt B8I3F7, EC 2.4.2.7
  AMP + diphosphate = 5-phospho-alpha-D-ribose 1-diphosphate + adenine [RHEA:16609]
  Location: Cytoplasm
  Function: Catalyzes a salvage reaction resulting in the formation of AMP, that is energically less costly than de novo synthesis.
  Evidence for the pathway: by sequence model

Pathway: AMP biosynthesis via salvage pathway (purine metabolism) in Ruminiclostridium cellulolyticum (strain ATCC 35319 / DSM 5812 / JCM 6584 / H10) (Clostridium cellulolyticum).
